A drug

[Properties]
* Formula: C27H30O16. 3H2O
* Exact mass: 664.1851
* Mol weight: 664.56

[Efficacy]
* Vascular protectant

This drug is Rutin hydrate (JAN).
KEGG drug D00190
Also called: Rutin trihydrate

[Classification]
* Anatomical Therapeutic Chemical (ATC) classification > C CARDIOVASCULAR SYSTEM > C05 VASOPROTECTIVES > C05C CAPILLARY STABILIZING AGENTS > C05CA Bioflavonoids > C05CA01 Rutoside
* Classification of Japanese OTC drugs > Agents for circulatory system and blood > 22 Blood vessel reinforcing drugs
* Classification of Japanese OTC drugs > Nourishing tonics and health supplements > 43 Vitamin containing supplements

[Comment]
* Bioflavonoid
* Rutin: major constituent of Forsythia fruit
* ATC code: C05CA01
* Chemical structure group: DG00302

[Cross-references]
* PubChem: 7847258
* ChEBI: 232410 28527
* LigandBox: D00190
